MNXR115709: aryl-alcohol dehydrogenase

Reaction: NADH + an aromatic aldehyde = an aromatic primary alcohol + NAD(+)
Not balanced or not checked.
Compounds:
- NADH (MNXM10; chebi:57945), C21H27N7O14P2, charge -2, SMILES NC(=O)C1=CN([C@@H]2O[C@H](COP(=O)([O-])OP(=O)([O-])OC[C@H]3O[C@@H](N4C=NC5=C4N=CN=C5N)[C@H](O)[C@@H]3O)[C@@H](O)[C@H]2O)C=CC1
- an aromatic aldehyde (MNXM5058; chebi:33855), CHO*, charge 0, SMILES [*]C=O
- an aromatic primary alcohol (MNXM1107911; metacycM:Aromatic-Primary-Alcohols), CH3O*, charge 0, SMILES [*]CO
- NAD(+) (MNXM8; chebi:57540), C21H26N7O14P2, charge -1, SMILES NC(=O)C1=CC=C[N+]([C@@H]2O[C@H](COP(=O)([O-])OP(=O)([O-])OC[C@H]3O[C@@H](N4C=NC5=C4N=CN=C5N)[C@H](O)[C@@H]3O)[C@@H](O)[C@H]2O)=C1
EC numbers: 1.1.1.90 (aryl-alcohol dehydrogenase)

The same reaction in each source database:
- MetaCyc ARYL-ALCOHOL-DEHYDROGENASE-RXN: an aromatic primary alcohol + NAD+ => an aromatic aldehyde + NADH + H+
